divat (ZFIN:ZDB-GENE-150701-7)
GO-CAM causal activity model. Organism: Danio rerio.

Annotated activities:
- ZDB-GENE-150701-7 acts causally upstream of or within habituation [PMID 25754827]